MNXR197429: 2,6-dioxo-6-phenylhexa-3-enoate hydrolase

Reaction: (2Z)-2-hydroxypenta-2,4-dienoate + H(+) + salicylate = (2Z,2E)-2-hydroxy-6-oxo-6-(2-hydroxyphenyl)-hexa-2,4-dienoate + H2O
Mass and charge balanced.
Compounds:
- (2Z)-2-hydroxypenta-2,4-dienoate (MNXM1364412; chebi:67152), C5H5O3, charge -1, SMILES C=C/C=C(\O)C(=O)[O-]
- H(+) (MNXM1; mnx:PROTON), H, charge 1, SMILES [H+]
- salicylate (MNXM730078; chebi:30762), C7H5O3, charge -1, SMILES O=C([O-])C1=C(O)C=CC=C1
- (2Z,2E)-2-hydroxy-6-oxo-6-(2-hydroxyphenyl)-hexa-2,4-dienoate (MNXM1372033; metacycM:CPD-928), C12H9O5, charge -1, SMILES O=C(/C=C/C=C(\O)C(=O)[O-])C1=C(O)C=CC=C1
- H2O (WATER; mnx:WATER), H2O, charge 0, SMILES [H]O[H]
EC numbers: 3.7.1.8 (2,6-dioxo-6-phenylhexa-3-enoate hydrolase)

The same reaction in each source database:
- MetaCyc R608-RXN: (2Z,2E)-2-hydroxy-6-oxo-6-(2-hydroxyphenyl)-hexa-2,4-dienoate + H2O => (2Z)-2-hydroxypenta-2,4-dienoate + salicylate + H+
